Activation, Latent Transforming Growth Factor Beta 1 leads to Activation, Transforming Growth Factor beta pathway
Key event relationship 1651, AOP-Wiki
Upstream event: Activation, Latent Transforming Growth Factor Beta 1
Downstream event: Activation, Transforming Growth Factor beta pathway

Part of:
- Latent Transforming Growth Factor beta1 activation leads to pulmonary fibrosis (AOP 241)